MNXR134928: 14-methyl-3-hydroxy-pentadecanoyl-ACP hydro-lyase

Reaction: 14-methyl-trans-pentadec-2-enoyl-ACP (MNXM8025) + H2O (WATER) = 14-methyl-3-hydroxy-pentadecanoyl-ACP (MNXM9699)
Not balanced or not checked.
Compounds:
- 14-methyl-trans-pentadec-2-enoyl-ACP (MNXM8025; seedM:cpd11568)
- H2O (WATER; mnx:WATER), H2O, charge 0, SMILES [H]O[H]
- 14-methyl-3-hydroxy-pentadecanoyl-ACP (MNXM9699; seedM:cpd11567)
EC numbers: 4.2.1.0

The same reaction in each source database:
- ModelSEED rxn05431 (14-methyl-3-hydroxy-pentadecanoyl-ACP hydro-lyase): 14-methyl-3-hydroxy-pentadecanoyl-ACP = H2O + 14-methyl-trans-pentadec-2-enoyl-ACP
